Tnxb (MGI:MGI:1932137)
GO-CAM causal activity model. Organism: Mus musculus.

Annotated activities:
- Tnxb has collagen binding [PMID 15242785]
- Tnxb has heparin binding [PMID 7512972]
- Tnxb acts causally upstream of or within extracellular matrix organization [PMID 15242785]
- Tnxb acts causally upstream of or within triglyceride metabolic process [PMID 15298681]
- Tnxb acts causally upstream of or within not phospholipid metabolic process [PMID 15340236]
- Tnxb acts causally upstream of or within fatty acid metabolic process [PMID 15298681]
- Tnxb acts causally upstream of or within lipid metabolic process [PMID 15298681]
- Tnxb acts causally upstream of or within collagen fibril organization [PMID 15194424]
- Tnxb acts causally upstream of or within cell-matrix adhesion [PMID 12419962]
- Tnxb acts causally upstream of or within regulation of JNK cascade [PMID 15212943]
- Tnxb acts causally upstream of or within not positive regulation of cell adhesion [PMID 7528728]
- Tnxb acts causally upstream of or within cell-cell adhesion [PMID 12419962]
Other statements:
- Tnxb (located in extracellular matrix (part of skeletal muscle)) [PMID 24563484]
- Tnxb (located in extracellular matrix) [PMID 7512972]
- Tnxb (located in extracellular region) [PMID 7512972]
- Tnxb (located in extracellular region) [PMID 8856503]